MOCS3 (Homo sapiens): relations recorded in Comparative Toxicogenomics Database

MOCS3 is affected by Delta(9)-tetrahydrocannabinol [PMID 29691375]; Lactic Acid [PMID 30851411]; avobenzone [PMID 31016361]; benzo[a]pyrene [PMID 27901495]; copper(II) sulfate [PMID 19549813]; cyclosporin A [PMID 25562108]; iron dichloride [PMID 35984750]; testosterone [PMID 33359661]; urethane [PMID 28818685]; valproic acid [PMID 29154799].